L-ascorbate biosynthesis via GDP-alpha-D-mannose pathway in Oryza sativa subsp. japonica (Rice)

Class: Cofactor biosynthesis

Sub-pathway: L-ascorbate from GDP-alpha-D-mannose
Step 1 of 5: GDP-mannose 3,5-epimerase 1, gene GME-1 (Os10g0417600), UniProt A3C4S4, EC 5.1.3.18
  GDP-alpha-D-mannose = GDP-beta-L-gulose [RHEA:63800] PMID:16413588
  GDP-beta-L-gulose = GDP-beta-L-galactose [RHEA:63804] PMID:16413588
  Cofactors: NAD(+)
  Regulation: Strongly activated by NAD. Activated by NADP. Slightly activated by NADH and NADPH. Inhibited by GDP.
  Function: Catalyzes a reversible epimerization of GDP-D-mannose that precedes the committed step in the biosynthesis of vitamin C (L-ascorbate), resulting in the hydrolysis of the highly energetic glycosyl-pyrophosphoryl linkage. Able to catalyze 2 distinct epimerization reactions and can release both GDP-L-galactose and GDP-L-gulose from GDP-mannose.
  Evidence for the pathway: experimental (PMID:9620799)
Step 1 of 5: GDP-mannose 3,5-epimerase 2, gene GME-2 (Os11g0591100), UniProt Q2R1V8, EC 5.1.3.18
  GDP-alpha-D-mannose = GDP-beta-L-gulose [RHEA:63800]
  GDP-beta-L-gulose = GDP-beta-L-galactose [RHEA:63804]
  Cofactors: NAD(+)
  Function: Catalyzes a reversible epimerization of GDP-D-mannose that precedes the committed step in the biosynthesis of vitamin C (L-ascorbate), resulting in the hydrolysis of the highly energetic glycosyl-pyrophosphoryl linkage. Able to catalyze 2 distinct epimerization reactions and can release both GDP-L-galactose and GDP-L-gulose from GDP-mannose.
  Evidence for the pathway: experimental (PMID:9620799)
